# tRNAIle2-agmatinylcytidine synthase
EC 6.3.4.22
Class: Ligases > Forming carbon-nitrogen bonds > Other carbon-nitrogen ligases
Systematic name: agmatine:[tRNAIle]-cytidine34 ligase
Also called: TiaS; AF2259; tRNAIle-2-agmatinylcytidine synthetase; tRNAIle-agm2C synthetase; tRNAIle-agmatidine synthetase

[Reaction]
- ATP + agmatine + [tRNAIle2]-cytidine34 + H2O = [tRNAIle2]-2-agmatinylcytidine34 + AMP + 2 phosphate

[Reactions in KEGG]
- ATP + Agmatine + [tRNA(Ile2)]-cytidine34 + H2O <=> [tRNA(Ile2)]-2-agmatinylcytidine34 + AMP + 2 Orthophosphate (R10496)

[Substrates]
- ATP; agmatine; [tRNAIle2]-cytidine34; H2O

[Products]
- [tRNAIle2]-2-agmatinylcytidine34; AMP; phosphate

[Comment]
- The enzyme from the archaeon Archaeoglobus fulgidus modifies the wobble base of the CAU anticodon of the archaeal tRNAIle2 at the oxo group in position 2 of cytidine34. This modification is crucial for accurate decoding of the genetic code. In bacteria EC 6.3.4.19, tRNAIle-lysidine synthase, catalyses the modification of [tRNAIle2]-cytidine34 to [tRNAIle2]-lysidine34 .

[Orthologs]
- tRNA(Ile2)-agmatinylcytidine synthase (tiaS, K06932)

[History]
- EC 6.3.4.22 created 2013

[References]
- Ikeuchi Y et al. Agmatine-conjugated cytidine in a tRNA anticodon is essential for AUA decoding in archaea. Nat Chem Biol 6:277-82 (2010) PMID:20139989
- Terasaka N et al. Biogenesis of 2-agmatinylcytidine catalyzed by the dual protein and RNA kinase TiaS. Nat Struct Mol Biol 18:1268-74 (2011) PMID:22002222
- Osawa T et al. Crystallization and preliminary X-ray diffraction analysis of an archaeal tRNA-modification enzyme, TiaS, complexed with tRNA(Ile2) and ATP. Acta Crystallogr Sect F Struct Biol Cryst Commun 67:1414-6 (2011) PMID:22102245
